# comR regulon

Organism: Escherichia coli K-12 MG1655
Source: CoryneRegNet 7

Repressed targets (1):
- bhsA (b1112), DUF1471 domain-containing multiple stress resistance outer membrane protein BhsA: experimental (RegulonDB)

Regulator gene: b1111, DNA-binding transcriptional repressor ComR
